# neuropilin
Organism: Homo sapiens
Source: Surfaceome, functional category of intercellular communication
Parent category: receptor

Members (2):
- NRP1, NRP2